Type: synthetic organic

Targets:
mGlu2 receptor [GRM2] (allosteric modulator, positive; pKd 7.9; human; PMID 23766542)
mGlu2 receptor [Grm2] (allosteric modulator, positive; pKd 8.0; rat; PMID 23766542)

Ligand: [3H]JNJ-40068782